# N-(2-Methoxybenzyl)-2-(4-chloro-2,5-dimethoxyphenyl)ethanamine
KEGG compound C22720
Also called: 2-(4-Chloro-2,5-dimethoxyphenyl)-N-(2-methoxybenzyl)ethanamine; 25C-NBOMe

## Properties
  Formula: C18H22ClNO3
  Exact mass: 335.1288
  Mol weight: 335.82

## Classification
  Narcotics and psychotropics in Japan [br08308.html] > Narcotics by Cabinet Order Article 1 (163 substances)

## Cross-references
  CAS: 1227608-02-7
  PubChem: 497620075
